OPP, Pentose phosphate pathway, oxidative phase in an organism that the file does not name
Subsystem of OptFlux repository model iJK849, a genome-scale metabolic model of an organism that the file does not name. It holds 2 reactions.

reaction | equation | compartment | EC | gene rule | PMID
GPDH: glucose-6-phosphate dehydrogenase | g6p + NADP+ -> gluc15lac6p + NADPH + H+ | cytosol | - | - | -
PGL: 6-Phospho-D-glucono-1,5-lactone lactonohydrolase | gluc15lac6p + H2O -> p6gluc | cytosol | 3.1.1.31 | - | -